Mono-ADP-ribosylating PARPs
Class: enzyme

Members:
1. poly (ADP-ribose) polymerase 3: PARP3 (poly(ADP-ribose) polymerase family member 3)
2. TCDD inducible poly(ADP-ribose) polymerase: TIPARP (TCDD inducible poly(ADP-ribose) polymerase)
3. poly(ADP-ribose) polymerase family member 10: PARP10 (poly(ADP-ribose) polymerase family member 10)
4. poly(ADP-ribose) polymerase family member 11: PARP11 (poly(ADP-ribose) polymerase family member 11)
5. poly(ADP-ribose) polymerase family member 14: PARP14 (poly(ADP-ribose) polymerase family member 14)
6. poly(ADP-ribose) polymerase family member 15: PARP15 (poly(ADP-ribose) polymerase family member 15)